Adenosylcobalamin biosynthesis in Saccharolobus solfataricus (strain ATCC 35092 / DSM 1617 / JCM 11322 / P2) (Sulfolobus solfataricus)

Class: Cofactor biosynthesis

Sub-pathway: cob(II)yrinate a,c-diamide from sirohydrochlorin (anaerobic route)
Step 1 of 10: Sirohydrochlorin cobaltochelatase, gene cbiX (SSO0410), UniProt Q980A7, EC 4.99.1.3
  Co-sirohydrochlorin + 2 H(+) = sirohydrochlorin + Co(2+) [RHEA:15893]
  Evidence for the pathway: by sequence model
Step 6 of 10: Cobalt-precorrin-5B C(1)-methyltransferase, gene cbiD (SSO2305), UniProt Q97WC6, EC 2.1.1.195
  Co-precorrin-5B + S-adenosyl-L-methionine = Co-precorrin-6A + S-adenosyl-L-homocysteine [RHEA:26285]
  Function: Catalyzes the methylation of C-1 in cobalt-precorrin-5B to form cobalt-precorrin-6A.
  Evidence for the pathway: by sequence model
Step 8 of 10: Probable cobalt-precorrin-6B C(15)-methyltransferase (decarboxylating), gene cbiT (SSO2303), UniProt Q97WC7, EC 2.1.1.196
  Co-precorrin-6B + S-adenosyl-L-methionine = Co-precorrin-7 + S-adenosyl-L-homocysteine + CO2 [RHEA:36067]
  Evidence for the pathway: by sequence model
Step 10 of 10: Cobyrinate a,c-diamide synthase, gene cbiA (SSO0404), UniProt Q980B1, EC 6.3.5.11
  cob(II)yrinate + 2 L-glutamine + 2 ATP + 2 H2O = cob(II)yrinate a,c diamide + 2 L-glutamate + 2 ADP + 2 phosphate + 2 H(+) [RHEA:26289]
  Cofactors: Mg(2+)
  Function: Catalyzes the ATP-dependent amidation of the two carboxylate groups at positions a and c of cobyrinate, using either L-glutamine or ammonia as the nitrogen source.
  Evidence for the pathway: by sequence model

Sub-pathway: adenosylcobalamin from cob(II)yrinate a,c-diamide
Step 7 of 7: Adenosylcobinamide-GDP ribazoletransferase, gene cobS (SSO3234), UniProt Q97TZ6, EC 2.7.8.26
  alpha-ribazole + adenosylcob(III)inamide-GDP = adenosylcob(III)alamin + GMP + H(+) [RHEA:16049]
  alpha-ribazole 5'-phosphate + adenosylcob(III)inamide-GDP = adenosylcob(III)alamin 5'-phosphate + GMP + H(+) [RHEA:23560]
  Cofactors: Mg(2+)
  Location: Cell membrane; Multi-pass membrane protein
  Evidence for the pathway: by sequence model
